Equation: succinyl-CoA + acetate = succinate + acetyl-CoA
Left side:
- succinyl-CoA [succinyl-CoA(5−)]: CHEBI:57292; formula C25H35N7O19P3S, charge -5; SMILES CC(C)(COP(=O)([O-])OP(=O)([O-])OC[C@H]1O[C@@H](n2cnc3c(N)ncnc32)[C@H](O)[C@@H]1OP(=O)([O-])[O-])[C@@H](O)C(=O)NCCC(=O)NCCSC(=O)CCC(=O)[O-]
- acetate: CHEBI:30089; formula C2H3O2, charge -1; SMILES CC(=O)[O-]
Right side:
- succinate [succinate(2−)]: CHEBI:30031; formula C4H4O4, charge -2; SMILES O=C([O-])CCC(=O)[O-]
- acetyl-CoA [acetyl-CoA(4−)]: CHEBI:57288; formula C23H34N7O17P3S, charge -4; SMILES CC(=O)SCCNC(=O)CCNC(=O)[C@H](O)C(C)(C)COP(=O)([O-])OP(=O)([O-])OC[C@H]1O[C@@H](n2cnc3c(N)ncnc32)[C@H](O)[C@@H]1OP(=O)([O-])[O-]
Reaction SMILES (left to right): CC(C)(COP(=O)([O-])OP(=O)([O-])OC[C@H]1O[C@@H](N2C=NC3=C2N=CN=C3N)[C@H](O)[C@@H]1OP(=O)([O-])[O-])[C@@H](O)C(=O)NCCC(=O)NCCSC(=O)CCC(=O)[O-].CC(=O)[O-]>>O=C([O-])CCC(=O)[O-].CC(=O)SCCNC(=O)CCNC(=O)[C@H](O)C(C)(C)COP(=O)([O-])OP(=O)([O-])OC[C@H]1O[C@@H](N2C=NC3=C2N=CN=C3N)[C@H](O)[C@@H]1OP(=O)([O-])[O-]
Status: approved, chemically balanced.

Enzymes curated in Swiss-Prot (3 proteins, 3 organisms):
- Acetobacter aceti: (B3EY95; experimental; PMID:18502856, PMID:23030530)
- Clostridium kluyveri (strain ATCC 8527 / DSM 555 / NBRC 12016 / NCIMB 10680 / K1): cat1 (P38946; physiological direction right-to-left; experimental; PMID:8550525)
- Fasciola hepatica (Liver fluke): (C6EUD4; physiological direction right-to-left; experimental; PMID:19103231)

Literature: PMID:3090435, PMID:18502856

Enzyme classification: EC 2.8.3.18, succinyl-CoA:acetate CoA-transferase
Cross-references: KEGG R10343; MetaCyc RXN-8807
Rhea entry RHEA:35711.
